Organism: Arabidopsis thaliana
Source: AraCyc 15.0

Reactions in order:
1. S-ureidoglycine + H2O => S-ureidoglycolate + ammonium (EC 3.5.3.26)
   enzyme: ureidoglycine aminohydrolase, encoded by UGlyAH (AT4G17050); cofactors: Mn2+; located in endoplasmic reticulum; evidence: computational, experimental, PMID 19935661
   enzyme: S-ureidoglycine aminohydrolase, encoded by AT4G17050.1; evidence: computational
2. 2 H+ + H2O + S-ureidoglycolate => 2 ammonium + CO2 + glyoxylate (EC 3.5.1.116)
   enzyme: ureidoglycolate amidohydrolase, encoded by AT5G43600.1; Km S-ureidoglycolate 38.7 µM; located in endoplasmic reticulum; evidence: computational, experimental, PMID 19935661

Genes (2): UGLYAH, UAH

This is the pathway allantoin degradation to glyoxylate II

Identifier: PWY-5692
Pathway class: Allantoin Degradation
Linked pathways: glyoxylate -> glycolate and glyoxylate degradation II; (S)-(+)-allantoin -> urate degradation to allantoin I
Evidence: experimental
References: PMID 7864371, 16666035, 19935661

Summary:
General Background

Allantoin is a common product of purine degradation. Allantoin is rich in nitrogen, and many organisms are able to degrade and recycle it. Some bacteria, including Bacillus fastidiosus, Delftia acidovorans and Ralstonia eutropha JMP134, do so under aerobic conditions, while others such as Escherichia coli K-12, Streptococcus allantoicus and Providencia rettgeri do so only anaerobically.

Allantoin degradation is not limited to bacteria. Ureide-transporting plants convert fixed nitrogen in their roots to allantoin and allantoate, which are then transported to upper parts of the plant, where they are degraded to release the nitrogen. In addition, some fungi and animals also degrade allantoin.

The first step of the pathway, catalyzed by allantoinase, comprises the hydrolysis of the internal amide bond of (S)-(+)-allantoin, forming allantoate [PMID 786256]. This enzyme turned out to be common to all organisms that can degrade allantoin, and is the first step in all allantoin degradation pathways.

Allantoate is converted to S-ureidoglycolate via one of two routes. In the first route the nitrogen is liberated in a single step in the form of urea (EC 3.5.3.4), while in the other route it is liberated in the form of ammonia in two steps, via the intermediate a (-)-ureidoglycine (starting with EC 3.5.3.9).

The next step in the pathway is the conversion of S-ureidoglycolate to glyoxylate. Similarly, this conversion can proceed with the liberation of either urea (EC 4.3.2.3) or ammonia (EC 3.5.3.19).

Several combinations of these routes have been documented. Some organisms possess pathways that produce solely urea (see allantoin degradation to glyoxylate I), some produce only ammonia (see allantoin degradation to glyoxylate II), and some produce both (see allantoin degradation to glyoxylate III). In addition, some anaerobic organisms can degrade allantoin to oxalurate instead of glyoxylate (see allantoin degradation IV (anaerobic)).

About This Pathway

Complete degradation of allantoate to glyoxylate and ammonia, without the production of urea, has been demonstrated in vitro with purified proteins from Arabidopsis thaliana col [PMID 19935661]. The reactions occur in the endoplasmic reticulum [PMID 16661891, 20038185].

There has been an ongoing debate which route is used by the soy bean plant Glycine max. Early reports found that different cultivars were utilizing different routes [PMID 16664492, 16664133, 16665292, 16666035, 10944160]. Specifically, [PMID 16666035] found that the pathway in this organism proceeds without production of urea. It should be noted that a later study questioned this statement, suggesting that the previous investigations may have been misled by side effects of the enzyme inhibitor used. That study proposed that both cultivars are utilizing the same degradation pathway, in which the route from allantoate to S-ureidoglycolate involves the production of ammonia, while the conversion of S-ureidoglycolate to glyoxylate was carried out by EC 4.3.2.3, resulting in production of urea [PMID 15020640] (see allantoin degradation to glyoxylate III).
